Pathway figure: Central role of the cAMP pathway in amplifying and diversifying CRH-R signalling
Paper: Insights into mechanisms of corticotropin-releasing hormone receptor signal transduction. Dimitris K Grammatopoulos. Br J Pharmacol. 2012 May;166(1):85-97. PMC3415640, F3

Caption: The central role of the cAMP pathway in amplifying and diversifying CRH-R signalling. In most tissues, both CRH-R1 and R2 receptor couple to and activate Gs-proteins and stimulate intracellular cAMP levels. Through activation of protein kinase A and EPACs, CRH-R agonists can activate a plethora of downstream intracellular effectors, such as GC, ERK1/2, NF-κB, ion channels, tyrosine hydroxylase phosphorylation and GSK-3β.
